Curated chemical-gene interactions, Comparative Toxicogenomics Database
Organism: Rattus norvegicus

The compound results in decreased expression of protein:
- Cat (PMID 29282847)

Effects on cell and tissue processes:
- the compound affects glutathione metabolic process, in Liver (PMID 29282847)
- the compound affects glutathione metabolic process, in Kidney (PMID 29282847)
- [the compound affects glutathione metabolic process] which results in decreased abundance of Glutathione, in Liver (PMID 29282847)
- [the compound affects glutathione metabolic process] which results in decreased abundance of Glutathione, in Kidney (PMID 29282847)
- the compound results in increased lipid oxidation, in Liver (PMID 29282847)
- the compound results in increased lipid oxidation, in Kidney (PMID 29282847)
- [the compound results in increased lipid oxidation] which results in increased abundance of Malondialdehyde, in Liver (PMID 29282847)
- [the compound results in increased lipid oxidation] which results in increased abundance of Malondialdehyde, in Kidney (PMID 29282847)
- the compound results in increased lymphocyte chemotaxis, in Lung (PMID 24096598)

Compound: Magnesium Oxide (MeSH D008277)
